Reaction: 2-deoxy-alpha-D-ribose 1-phosphate (MNXM1108138) + a purine nucleobase (MNXM79744) = a purine 2'-deoxy-D-ribonucleoside (MNXM742920) + phosphate (MNXM9)
Mass and charge balanced.
Compounds:
- 2-deoxy-alpha-D-ribose 1-phosphate (MNXM1108138; chebi:57259), C5H9O7P, charge -2, SMILES O=P([O-])([O-])O[C@@H]1C[C@H](O)[C@@H](CO)O1
- a purine nucleobase (MNXM79744; chebi:26386), C5H3N4*2, charge 0, SMILES [*]C1=NC2=C(N=CN2)C(=[*])N1
- a purine 2'-deoxy-D-ribonucleoside (MNXM742920; chebi:142361), C10H11N4O3*2, charge 0, SMILES [*]C1=NC2=C(N=CN2[C@H]2C[C@H](O)[C@@H](CO)O2)C(=[*])N1
- phosphate (MNXM9; chebi:43474), HO4P, charge -2, SMILES [H]OP(=O)([O-])[O-]

The same reaction in each source database:
- Rhea: a purine 2'-deoxy-D-ribonucleoside + phosphate = a purine nucleobase + 2-deoxy-alpha-D-ribose 1-phosphate

Names: purine-nucleoside phosphorylase
EC numbers: 2.4.2.1 (purine-nucleoside phosphorylase)
Source identifiers: Rhea 36431
MetaNetX MNXR167172
